Relations of Homo sapiens SLC25A14 in Comparative Toxicogenomics Database, through Pathway Commons
This database curates links between chemicals and genes. Its gene-to-gene pairs are inferred by rule, often only because both genes are linked to the same chemical, so the cited papers may not show a direct effect.

SLC25A14 catalyses a step that precedes the step catalysed by F2 [PMID 2030746, 20600837, 35288162]; GJA1 [PMID 17687502, 20600837]; INS [PMID 20600837]; OAS1 [PMID 15732009, 20600837]; PANX1 [PMID 19213873, 20600837]; SOD2 [PMID 15964507, 16619034, 17895890, 18930813, 19265433, 20600837 and 2 more].
SLC25A14 changes the state of CCL2 [PMID 19158351, 20600837]; SERPINE1 [PMID 11681624, 20600837]; TGFB1 [PMID 19268487, 20600837].
SLC25A14 controls consumption of diquat [PMID 20600837]; paraquat [PMID 20600837].
SLC25A14 controls production of ATP [PMID 20600837]; superoxide [PMID 20600837].
SLC25A14 has its expression controlled by LEP [PMID 19763737]; PON1 [PMID 21673326]; UCP2 [PMID 19763737].
SLC25A14 is affected by 4-hydroxyphenyl retinamide [PMID 16570282]; N-methyl-4-phenylpyridinium [PMID 15948157, 19763737, 20600837]; actinomycin D [PMID 20600837]; atrazine [PMID 22378314]; benzo[a]pyrene [PMID 27901495]; cisplatin [PMID 27594783]; cyclosporin A [PMID 25562108]; dopamine [PMID 20600837]; doxorubicin [PMID 29803840]; leflunomide [PMID 28988120, 29427785]; methyl methanesulfonate [PMID 23649840]; paracetamol [PMID 25704631, 33387578]; tunicamycin [PMID 22378314]; valproic acid [PMID 25979313].